SGPP2, sphingosine-1-phosphate phosphatase 2 (Macaca mulatta)

Lipid-related gene in the LIPID MAPS Proteome Database (LMP014823). Gene ID 705674. UniProt F7D4P8.

Alternate names: sphingosine-1-phosphate phosphatase 2; sphingosine-1-phosphate phosphotase 2;
Map Location: chromosome:12
KEGG pathways: Sphingolipid metabolism
GO function: sphingosine-1-phosphate phosphatase activity (IEA)
GO process: sphingosine metabolic process (IEA)
GO component: endoplasmic reticulum (IEA); membrane (IEA)
Domains: Phosphatidic acid phosphatase type 2/haloperoxidase